Multi-scale mechanobiological model for skeletal muscle hypertrophy
Multi-scale mechanobiological model for skeletal muscle hypertrophy. Yesid Villota-Narvaez, et al. Front Physiol. 2022;13:899784. PMC9582841, F1

Simplified signaling pathway for muscle adaptation presented by . IGF1 activates AKT, AKT activates mTOR and inhibits FOXO, FOXO inhibits mTOR and promotes atrophy, mTOR promotes hypertrophy.
